benzene (Homo sapiens): relations recorded in Comparative Toxicogenomics Database

benzene is used to produce N-acetyl-S-phenyl-L-cysteine; benzene-1,2,4-triol; catechol; hydroquinone; muconic acid; phenol [PMID 11701230].
benzene reacts with bisphenol A.